Transcriptomic changes in HbAS RBC infected cells

Organism: Plasmodium falciparum 3D7
Source: Malaria Parasite Metabolic Pathways (MPMP)

Category: Genetic Information Processing > Transcription- Biogenesis of RNA

Proteins in the map:
- PF3D7_0906500: arginase
- PF3D7_1025100: glutamine--fructose-6-phosphate aminotransferase [isomerizing], putative
- PF3D7_1434600
- PF3D7_1020400: rRNA(cytosine-c(5))-methyltransferase, putative
- PF3D7_0306400: FAD-dependent glycerol-3-phosphate dehydrogenase, putative
- PF3D7_1420900: mannose-1-phosphate guanyltransferase, putative
- PF3D7_0413500: phosphoglucomutase-2
- PF3D7_1352500: thioredoxin-related protein, putative
- PF3D7_1444300: 1-acyl-sn-glycerol-3-phosphate acyltransferase, putative
- PF3D7_1135900: 3-oxo-5-alpha-steroid 4-dehydrogenase, putative
- PF3D7_1001100: acyl-CoA binding protein, isoform 1, ACBP1
- PF3D7_1253400: acyl-CoA synthetase
- PF3D7_1372400: acyl-CoA synthetase
- PF3D7_0401900: acyl-CoA synthetase
- PF3D7_0215300: acyl-CoA synthetase
- PF3D7_1323000: beta-hydroxyacyl-ACP dehydratase
- PF3D7_1315600: CDP-diacylglycerol--inositol 3-phosphatidyltransferase phosphatidylinositol synthase
- PF3D7_0826400: cis-prenyltransferase, putative
- PF3D7_0211600: udp-n-acetylglucosamine transferase subunit alg14, putative
- PF3D7_1141600: dolichol-phosphate mannosyltransferase
- PF3D7_1214100: GPI ethanolamine phosphate transferase 3, putative
- PF3D7_1128700: GPI-anchor transamidase
- PF3D7_0615300
- PF3D7_1427100: lipase, putative
- PF3D7_1344600: lipoyl synthase
- PF3D7_0702200: lysophospholipase lpl20
- PF3D7_1401500: esterase, putative
- PF3D7_1476800: lysophospholipase, putative
- PF3D7_1358000: patatin-like phospholipase, putative
- PF3D7_0618900: phosphatidylinositol N-acetylglucosaminyltransferase subunit GPI1
- PF3D7_1470500: cgmp-specific 3',5'-cyclic phosphodiesterase delta, putative
- PF3D7_0814400
- PF3D7_1238600: sphingomyelin phosphodiesterase
- PF3D7_0511200
- PF3D7_1126600: steryl ester hydrolase, putative
- PF3D7_1002200: tryptophan-rich antigen 3
- PF3D7_0109850: phosphatidate cytidylyltransferase, putative
- PF3D7_0105300: cyclase-associated protein
- PF3D7_1008200: flap endonuclease, putative
- PF3D7_1349100: nucleoside diphosphate hydrolase, putative
- PF3D7_0908000: plasma membrane protein 1, putative
- PF3D7_0305800: P-loop containing nucleoside triphosphate hydrolase, putative
- PF3D7_1443500: poly(A)-specific ribonuclease PARN, putative
- PF3D7_1453500: NAD(P) transhydrogenase, putative, nth
- PF3D7_0111300: p-loop containing nucleoside triphosphate hydrolase, putative
- PF3D7_0517500: UTP--glucose-1-phosphate uridylyltransferase, putative
- PF3D7_1467300: 1-deoxy-D-xylulose 5-phosphate reductoisomerase
- PF3D7_0206300
- PF3D7_0621200: pyridoxine biosynthesis protein PDX1
- PF3D7_0514100: ATP-dependent DNA helicase UvrD
- PF3D7_1304100: DNA ligase I
- PF3D7_0706700: DNA mismatch repair protein MSH2, putative
- PF3D7_0625300
- PF3D7_0411900: DNA polymerase alpha
- PF3D7_0910900: DNA primase large subunit, putative
- PF3D7_1438700: DNA primase small subunit
- PF3D7_1368800: DNA repair endonuclease XPF, putative
- PF3D7_0527000: DNA replication licensing factor MCM3, putative
- PF3D7_1211700: DNA replication licensing factor MCM5, putative
- PF3D7_0705400: DNA replication licensing factor MCM7
- PF3D7_1247000: F-box only protein 9 homolog, putative
- PF3D7_1010200: DNA2/NAM7 helicase, putative
- PF3D7_0926900: replication termination factor, putative
- PF3D7_0809700
- PF3D7_0530600: XAP-5 DNA binding protein, putative
- PF3D7_0827000: ATP-dependent RNA helicase DBP10, putative
- PF3D7_0630900: ATP-dependent RNA helicase HAS1
- PF3D7_1419100: ATP-dependent RNA helicase ddx55
- PF3D7_0113800: DBL containing protein, unknown function
- PF3D7_0411400: DEAD box ATP-dependent RNA helicase, putative
- PF3D7_1251500: ATP-dependent RNA helicase drs1, putative
- PF3D7_1302700: ATP-dependent RNA helicase dhr1, putative
- PF3D7_1418900: ATP-dependent RNA helicase DBP4, putative
- PF3D7_1143300: DNA-directed RNA polymerases I and III subunit RPAC1, putative
- PF3D7_0817100: tRNA modification GTPase, putative
- PF3D7_1354300: large subunit rRNA methyltransferase, putative
- PF3D7_0212900: arginyl-trna--protein transferase
- PF3D7_0621300: mRNA-binding protein puf3
- PF3D7_0518700
- PF3D7_1109200: conserved Plasmodium protein, unknown function
- PF3D7_1032900
- PF3D7_1445600: RNA-binding protein, putative
- PF3D7_1004400: RNA-binding protein, putative
- PF3D7_1126800: alternative splicing factor sr-mg, putative
- PF3D7_1405900: RNA-binding protein, putative
- PF3D7_1407100: rRNA 2'-O-methyltransferase fibrillarin, putative
- PF3D7_1207100
- PF3D7_1225500: small subunit rRNA processing factor, putative
- PF3D7_1358100: sas10 domain-containing protein, putative
- PF3D7_1217200: multiple rna-binding domain-containing protein 1
- PF3D7_1222600: AP2 domain transcription factor AP-G
- PF3D7_1408200: AP2 domain transcription factor AP2-G2
- PF3D7_0730300: AP2 domain transcription factor AP2-L, putative
- PF3D7_0516800: AP2 domain transcription factor AP2-O2, putative
- PF3D7_1456000: AP2 domain transcription factorAP2-HC
- PF3D7_1139300: ap2 domain transcription factor ap2-g5, putative
- PF3D7_1317200
- PF3D7_1342900: ap2 domain transcription factor ap2-hs
- PF3D7_0622900
- PF3D7_0407300: transcription factor, putative
- PF3D7_0717300: transcription initiation factor IIE subunit alpha, putative
- PF3D7_1328800: transcriptional regulatory protein sir2a
- PF3D7_0516300
- PF3D7_0524900: S-adenosyl-l-methionine-dependent trna 4-demethylwyosine synthase, putative
- PF3D7_1035000: U2 snRNA/tRNA pseudouridine synthase, putative
- PF3D7_1027100: U3 small nucleolar ribonucleoprotein protein MPP10, putative
- PF3D7_1448000: U3 small nucleolar RNA-associated protein 12, putative
- PF3D7_1333600: U3 small nucleolar RNA-associated protein 4, putative
- PF3D7_0522900
- PF3D7_1210200: zinc finger protein, putative
- PF3D7_0525000
- PF3D7_1420300: DNL-type zinc finger protein; hsp70-escort protein 1
- PF3D7_0314700
- PF3D7_1134600: zinc finger protein, putative
- PF3D7_1358500
- PF3D7_0624500: anaphase-promoting complex subunit 11, putative
- PF3D7_0904700: bacterial histone-like protein
- PF3D7_1220300: cell cycle associated protein, putative
- PF3D7_1238300: pre-mRNA-splicing factor CWC22, putative
- PF3D7_0619400: cell division cycle protein 48 homologue, putative
- PF3D7_1446600: centrin-2
- PF3D7_0509100
- PF3D7_1304000: condensin complex subunit 2, putative, caph
- PF3D7_1318400: structural maintenance of chromosomes protein 2
- PF3D7_1022500
- PF3D7_0307300: microtubule-associated protein RP/EB family, putative
- PF3D7_0817900: high mobility group protein B2
- PF3D7_1224500: histone chaperone ASF1
- PF3D7_0320900
- PF3D7_1105100
- PF3D7_0610400: histone H3
- PF3D7_0617900: histone H3 variant
- PF3D7_1105000
- PF3D7_0811500
- PF3D7_1311100: meiosis-specific nuclear structural protein 1, putative
- PF3D7_1340300
- PF3D7_0612900: nucleolar GTP-binding protein 1, putative
- PF3D7_1349800: GPN-loop GTPase, putative
- PF3D7_0528800: nuclear GTP-binding protein, putative
- PF3D7_0931100: nucleolar protein Nop52, putative
- PF3D7_1247900: U3 small nucleolar RNA-associated protein 11, putative
- PF3D7_1107700: pescadillo homolog
- PF3D7_1470600: RAP21
- PF3D7_0607200: RING zinc finger protein, putative
- PF3D7_0403900: SET domain protein, putative
- PF3D7_1458500
- PF3D7_0607600: spindle assembly abnormal protein 6, putative
- PF3D7_0303500: spindle pole body protein, putative
- PF3D7_1322100: set domain-containing protein 2
- PF3D7_0107000: centrin-1
- PF3D7_0524600: 50S ribosomal protein L12, apicoplast, putative
- PF3D7_0522500: 50S ribosomal protein L17, apicoplast, putative
- PF3D7_1212700: eukaryotic translation initiation factor 3 subunit A, putative
- PF3D7_1431300: large subunit GTPase 1, putative
- PF3D7_1457700: large ribosomal subunit nuclear export factor, putative
- PF3D7_0825500: protein KRI1, putative
- PF3D7_0203700
- PF3D7_0322400
- PF3D7_0816000: ribosome assembly protein RRB1, putative
- PF3D7_0219400: ribosome associated membrane protein RAMP4, putative
- PF3D7_1405800
- PF3D7_0106700: small ribosomal subunit assembling AARP2 protein asparagine and aspartate rich protein 2
- PF3D7_1317900: nucleolar complex protein 4, putative
- PF3D7_0825200: translation initiation factor IF-3
- PF3D7_1230500
- PF3D7_1031000: ookinete surface protein p25
- PF3D7_1331400: CPW-WPC family protein
- PF3D7_1234700: upregulated in late gametocytes ULG8; CPW-WPC family protein
- PF3D7_1346000: dynactin subunit 2, putative
- PF3D7_0935600: gametocytogenesis-implicated protein
- PF3D7_0320400
- PF3D7_0721700: secreted ookinete protein, putative
- PF3D7_1367800: secreted ookinete protein, putative
- PF3D7_1340000
- PF3D7_1469200: shewanella-like protein phosphatase 1, putative
- PF3D7_0510300: stripes inner membrane complex protein, putative
- PF3D7_1311500: 26S protease regulatory subunit 7, putative; 26S proteasome AAA-ATPase subunit RPT1, putative
- PF3D7_1414000: 26S proteasome regulatory subunit RPN13, putative
- PF3D7_0317100: 6-cysteine protein
- PF3D7_0405300
- PF3D7_0612700: 6-cysteine protein p12
- PF3D7_0208900: 6-cysteine protein
- PF3D7_0508000: 6-cysteine protein
- PF3D7_0404500
- PF3D7_1364100: 6-cysteine protein p92
- PF3D7_1020900: ADP-ribosylation factor 1
- PF3D7_1034700: ADP-ribosylation factor, putative
- PF3D7_0301300
- PF3D7_1410100: alpha/beta hydrolase, putative
- PF3D7_1001400: exported lipase 1
- PF3D7_1001600: exported lipase 2
- PF3D7_1143000: alpha/beta hydrolase, putative
- PF3D7_1401300: proline aminopeptidase
- PF3D7_1149000
- PF3D7_1320100: ATP-dependent Clp protease adaptor protein ClpS, putative
- PF3D7_0307400
- PF3D7_1414900: ATP-dependent protease, putative
- PF3D7_1423600: calcium-dependent protein kinase, putative
- PF3D7_1447800
- PF3D7_0934800: cAMP-dependent protein kinase catalytic subunit
- PF3D7_0615500: cdc2-related protein kinase 5
- PF3D7_0709400: Cg7 protein
- PF3D7_0708700: cytochrome c oxidase subunit 4, putative, Cox4
- PF3D7_0314000
- PF3D7_1115700: cysteine proteinase falcipain 2a falcipain 2
- PF3D7_1115300: falcipain 2' cysteine proteinase falcipain 2b
- PF3D7_1443700: dephospho-CoA kinase
- PF3D7_1149600: DnaJ protein, putative
- PF3D7_0220100: DnaJ protein, putative
- PF3D7_1401100: DnaJ protein, putative
- PF3D7_1143200: DnaJ protein, putative
- PF3D7_0220400
- PF3D7_1039100
- PF3D7_1451300: E3 SUMO-protein ligase NSE2, putative
- PF3D7_0312100: E3 ubiquitin-protein ligase, putative
- PF3D7_1124000: endoplasmic reticulum oxidoreductin, putative
- PF3D7_1422500: ERAD-associated E3 ubiquitin-protein ligase HRD1
- PF3D7_1120900: heat shock factor-binding protein 1
- PF3D7_1116800
- PF3D7_0409400: chaperone protein dnaj; heat shock protein 40
- PF3D7_0113700: heat shock protein 40, type II
- PF3D7_0501100: co-chaperone j domain protein jdp
- PF3D7_0708500: heat shock protein 86 family protein
- PF3D7_1358700: yop1-like protein, putative
- PF3D7_1123200: F-box protein FBXL2, putative
- PF3D7_1249600: leucine-rich repeat protein
- PF3D7_1416200: metacaspase-3, putative
- PF3D7_1306500: MORN repeat protein, putative
- PF3D7_0303400: palmitoyltransferase
- PF3D7_1027900
- PF3D7_0609800: palmitoyltransferase, putative
- PF3D7_1121000: palmitoyltransferase DHHC3
- PF3D7_0932500: palmitoyltransferase, putative
- PF3D7_1115900: palmitoyltransferase DHHC9
- PF3D7_1115600: peptidyl-prolyl cis-trans isomerase
- PF3D7_1111800: peptidyl-prolyl cis-trans isomerase, putative
- PF3D7_1407900: plasmepsin I
- PF3D7_1211800: polyubiquitin
- PF3D7_1406400: pentatricopeptide repeat domain-containing protein 1
- PF3D7_1011400: proteasome subunit beta type-5
- PF3D7_0919400: protein disulfide-isomerase pdi-trans
- PF3D7_1127500: protein disulfide isomerase, putative
- PF3D7_1242600: protein farnesyltransferase subunit alpha
- PF3D7_0724600: protein kinase, putative
- PF3D7_1106800: pseudo-tyrosine kinase-like protein
- PF3D7_1466100: protein phosphatase containing kelch-like domains
- PF3D7_0716100: protein SDA1, putative
- PF3D7_0213100: protein SIS1
- PF3D7_1038800: RESA-like protein with PHIST and DnaJ domains? MEC domain-containing protein
- PF3D7_1201100: RESA-like protein with PHIST and DnaJ domains; MEC domain-containing protein
- PF3D7_0302100: serine/threonine protein kinase
- PF3D7_1443000: serine/threonine protein kinase
- PF3D7_1454300: snf1-related serine/threonine protein kinase kin
- PF3D7_1039000: serine/threonine protein kinase, FIKK family
- PF3D7_1200800: serine/threonine protein kinase, FIKK family
- PF3D7_0424500: serine/threonine protein kinase, FIKK family
- PF3D7_0424700: serine/threonine protein kinase, FIKK family
- PF3D7_0726200: serine/threonine protein kinase, FIKK family
- PF3D7_0805700: serine/threonine protein kinase, FIKK family
- PF3D7_0902300: serine/threonine protein kinase, FIKK family
- PF3D7_0902500: serine/threonine protein kinase, FIKK family
- PF3D7_0731400
- PF3D7_1338900: serine/threonine protein kinase, putative
- PF3D7_1121900: 3-phosphoinositide-dependent protein kinase 1
- PF3D7_0927700: serine/threonine protein phosphatase 4, putative
- PF3D7_1414400: serine/threonine protein phosphatase PP1
- PF3D7_0422800: serpentine receptor 12, putative
- PF3D7_1331300: signal peptidase complex catalytic subunit SEC11
- PF3D7_0724200: type 2A phosphatase-associated protein 42, putative
- PF3D7_0623800: tyrosine kinase-like protein, putative
- PF3D7_1414700: ubiquitin carboxyl-terminal hydrolase, putative
- PF3D7_1033900: ubiquitin-conjugating enzyme e2, putative
- PF3D7_1356300: ubiquitin-conjugating enzyme E2, putative
- PF3D7_1314800: ubiquitin-like protein, putative
- PF3D7_0922100: ubiquitin-like protein, putative
- PF3D7_0728600: ring zinc finger protein, putative
- PF3D7_1028200: ring zinc finger protein, putative
- PF3D7_1468500: derlin-1
- PF3D7_0808400: coatomer subunit epsilon, putative
- PF3D7_1353600: ER lumen protein retaining receptor
- PF3D7_1330400: ER lumen protein retaining receptor 1, putative
- PF3D7_1348100
- PF3D7_0316700
- PF3D7_0822600: protein transport protein SEC23
- PF3D7_1340700: ras-related protein Rab-11B
- PF3D7_0807300: ras-related protein Rab-18
- PF3D7_1310600: ras-related protein Rab-5B secretory complex protein 61 alpha
- PF3D7_0106800
- PF3D7_1144900: ras-related protein Rab-6
- PF3D7_0626400
- PF3D7_1438100: secretory complex protein 62
- PF3D7_1365700: SNARE associated Golgi protein, putative
- PF3D7_1243000: syntaxin-16, putative
- PF3D7_1332300: trafficking protein particle complex subunit 2, putative
- PF3D7_1442600: sporozoite-specific transmembrane protein S6 TRAP-like protein
- PF3D7_0816200
- PF3D7_0931300: conserved plasmodium protein, unknown function
- PF3D7_1401400: early transcribed membrane protein 14.1
- PF3D7_1476100
- PF3D7_0202200: EMP1-trafficking protein
- PF3D7_0731100: gametocyte exported protein 11 EMP1-trafficking protein
- PF3D7_1478600: EMP1-trafficking protein
- PF3D7_0730900: EMP1-trafficking protein
- PF3D7_1302000: EMP1-trafficking protein
- PF3D7_0200800
- PF3D7_0302300
- PF3D7_1219400
- PF3D7_1400100
- PF3D7_0712400
- PF3D7_1041300: erythrocyte membrane protein 1, PfEMP1
- PF3D7_1240300: erythrocyte membrane protein 1, PfEMP1
- PF3D7_0600400
- PF3D7_1200600: erythrocyte membrane protein 1, PfEMP1
- PF3D7_0410000: erythrocyte vesicle protein 1
- PF3D7_0222000
- PF3D7_0114000
- PF3D7_0113000: glutamic acid-rich protein
- PF3D7_0525400
- PF3D7_0831800: histidine-rich protein II
- PF3D7_1372200: histidine-rich protein III
- PF3D7_0202000
- PF3D7_0500800
- PF3D7_1370300
- PF3D7_0301600: Plasmodium exported protein (hyp1), unknown function gametocyte exported protein 21
- PF3D7_0936200: Plasmodium exported protein (hyp11), unknown function
- PF3D7_1301400
- PF3D7_1001000: chondroitin sulfate a ligand; plasmodium exported protein (hyp12)
- PF3D7_0221200: Plasmodium exported protein (hyp15), unknown function
- PF3D7_1477000
- PF3D7_1301700: cx3cl1-binding protein 2, gametocyte exported protein 7, GEXP7
- PF3D7_0220600: Plasmodium exported protein (hyp9), unknown function
- PF3D7_0220700: Plasmodium exported protein (hyp9), unknown function
- PF3D7_0830700: Plasmodium exported protein (hyp9), unknown function
- PF3D7_0831500: Plasmodium exported protein (PHIST), unknown function
- PF3D7_1372300: Plasmodium exported protein (PHIST), unknown function
- PF3D7_0831900
- PF3D7_0424900: Plasmodium exported protein (PHISTa), unknown function
- PF3D7_0402000: Plasmodium exported protein (PHISTa), unknown function
- PF3D7_1301500: Plasmodium exported protein (PHISTa), unknown function
- PF3D7_1372000: Plasmodium exported protein (PHISTa), unknown function
- PF3D7_0831750
- PF3D7_0832200: Plasmodium exported protein (PHISTa-like), unknown function
- PF3D7_1301300
- PF3D7_0532300: Plasmodium exported protein (PHISTb), unknown function
- PF3D7_0402100
- PF3D7_0424600: plasmodium exported protein (phistb)
- PF3D7_0424800: Plasmodium exported protein (PHISTb), unknown function
- PF3D7_1476200
- PF3D7_1477500: Plasmodium exported protein (PHISTb), unknown function
- PF3D7_0601500
- PF3D7_1201000: Plasmodium exported protein (PHISTb), unknown function
- PF3D7_1102500: gametocyte exported protein 2 Plasmodium exported protein (PHISTb), unknown function
- PF3D7_0831000: Plasmodium exported protein (PHISTb), unknown function gametocyte exported protein 9
- PF3D7_0731300: Plasmodium exported protein (PHISTb), unknown function
- PF3D7_1016700: Plasmodium exported protein (PHISTc), unknown function
- PF3D7_0830600: Plasmodium exported protein (PHISTc), unknown function
- PF3D7_0936800: Plasmodium exported protein (PHISTc), unknown function
- PF3D7_0532200
- PF3D7_1001800: Plasmodium exported protein (PHISTc), unknown function
- PF3D7_0936600: Plasmodium exported protein (PHISTc), unknown function gametocyte exported protein 5
- PF3D7_1148700: Plasmodium exported protein (PHISTc), unknown function gametocyte exported protein 12
- PF3D7_1102300: Plasmodium exported protein, unknown function
- PF3D7_0220300
- PF3D7_0113400
- PF3D7_0221700
- PF3D7_0301700: Plasmodium exported protein, unknown function
- PF3D7_0301800
- PF3D7_0401700
- PF3D7_0532500
- PF3D7_0532600: Plasmodium exported protein, unknown function
- PF3D7_0702500: Plasmodium exported protein, unknown function
- PF3D7_0726100: Plasmodium exported protein, unknown function
- PF3D7_0730800: Plasmodium exported protein, unknown function
- PF3D7_0830900: Plasmodium exported protein, unknown function
- PF3D7_0831400: Plasmodium exported protein, unknown function
- PF3D7_0935700: Plasmodium exported protein, unknown function
- PF3D7_1038700
- PF3D7_1149400: Plasmodium exported protein, unknown function
- PF3D7_1201400: Plasmodium exported protein, unknown function
- PF3D7_1353100: Plasmodium exported protein, unknown function
- PF3D7_1371800: Plasmodium exported protein, unknown function
- PF3D7_0401600
- PF3D7_1200500: rifin
- PF3D7_0832100
- PF3D7_1219200
- PF3D7_0935900: ring-exported protein 1
- PF3D7_0936300: ring-exported protein 3
- PF3D7_0936400: ring-exported protein 4
- PF3D7_0501300
- PF3D7_0702400: small exported membrane protein 1
- PF3D7_0300900
- PF3D7_0115000: surface-associated interspersed protein 1.3 (SURFIN 1.3)
- PF3D7_1301800: surface-associated interspersed protein 13.1 (SURFIN 13.1), pseudogene
- PF3D7_1477600: surface-associated interspersed protein 14.1 (SURFIN 14.1)
- PF3D7_0831100: surface-associated interspersed protein 8.1 (SURFIN 8.1)
- PF3D7_0800700: surface-associated interspersed protein 8.3 (SURFIN 8.3)
- PF3D7_1436300
- PF3D7_0832250
- PF3D7_1246200: actin I
- PF3D7_1412500: actin II
- PF3D7_0503400: actin-depolymerizing factor 1
- PF3D7_1110700: actin-like protein, putative
- PF3D7_0103800
- PF3D7_0903700: alpha tubulin 1
- PF3D7_0818600: BEM46-like protein, putative
- PF3D7_1227500
- PF3D7_0605500: cyclin dependent kinase binding protein, putative
- PF3D7_0906400
- PF3D7_1434500
- PF3D7_0528500
- PF3D7_0517600
- PF3D7_1323700: glideosome associated protein with multiple membrane spans 1
- PF3D7_0423500: glideosome associated protein with multiple membrane spans 2
- PF3D7_1406800: glideosome associated protein with multiple membrane spans 3
- PF3D7_0918000: glideosome-associated protein 50 secreted acid phosphatase
- PF3D7_1301200: glycophorin binding protein
- PF3D7_1460600: inner membrane complex sub-compartment protein 3
- PF3D7_1245600: kinesin-15, putative
- PF3D7_0319400: kinesin-8x
- PF3D7_0502400: ring-stage membrane protein 1 merozoite surface protein 8
- PF3D7_0321700
- PF3D7_1334800: MSP7-like protein
- PF3D7_1334600: MSP7-like protein
- PF3D7_1334300: MSP7-like protein
- PF3D7_0923300: perforin-like protein 3
- PF3D7_0819400: perforin-like protein 4
- PF3D7_0819200
- PF3D7_1149500
- PF3D7_0212600
- PF3D7_0207900: serine repeat antigen 2
- PF3D7_0207800: serine repeat antigen 3
- PF3D7_0207700
- PF3D7_0207600: serine repeat antigen 5
- PF3D7_0207500: serine repeat antigen 6
- PF3D7_0207400: serine repeat antigen 7
- PF3D7_0902800: serine repeat antigen 9
- PF3D7_1475700: tubulin epsilon chain, putative
- PF3D7_0803700: tubulin gamma chain
- PF3D7_1426500: ABC transporter G family member 2
- PF3D7_0319700
- PF3D7_1036800: acetyl-CoA transporter, putative, ACT
- PF3D7_1132800: aquaglyceroporin
- PF3D7_0603500: cation/H+ antiporter CAX
- PF3D7_1439000: copper transporter, CTR1
- PF3D7_1421900: copper transporter, putative, CTR2
- PF3D7_1116500: folate transporter 2 FT2
- PF3D7_1107900
- PF3D7_0926400: monocarboxylate transporter, putative
- PF3D7_1229100: multidrug resistance-associated protein 2, MRP2
- PF3D7_0104800: apicomplexan amino acid transporter apiat8, putative
- PF3D7_1473700: nucleoporin NUP116/NSP116, putative
- PF3D7_0530200: phosphoenolpyruvate/phosphate translocator, PPT
- PF3D7_1465500: potassium channel K2
- PF3D7_0919500: major facilitator superfamily domain-containing protein, MFS3
- PF3D7_0209600
- PF3D7_1113300: UDP-galactose transporter, putative, UGT
- PF3D7_1312600: 2-oxoisovalerate dehydrogenase subunit alpha, mitochondrial, putative
- PF3D7_0504600: 2-oxoisovalerate dehydrogenase subunit beta, mitochondrial, putative
- PF3D7_1038000: antigen UB05
- PF3D7_1034200: ribosomal protein l27, putative
- PF3D7_0907800
- PF3D7_1460900: ribosomal protein S10, apicoplast, putative
- PF3D7_1435700
- PF3D7_1226800: ataxin-3, putative
- PF3D7_1431600: succinyl-CoA ligase [ADP-forming] subunit beta
- PF3D7_0110500: bromodomain protein 3, putative; bdp3
- PF3D7_1361700: cytochrome c oxidase subunit 2a, putative
- PF3D7_1430900
- PF3D7_0927800: COX5B cytochrome c oxidase subunit 5B, putative
- PF3D7_1413500
- PF3D7_0927300: fumarate hydratase
- PF3D7_1011900: heme oxygenase
- PF3D7_1212800: succinate dehydrogenase [ubiquinone] iron-sulfur subunit, mitochondrial
- PF3D7_0906300: Maf-like protein, putative
- PF3D7_0618500: malate dehydrogenase
- PF3D7_0108400
- PF3D7_0811100: mitochondrial carrier protein, putative
- PF3D7_1202200: mitochondrial phosphate carrier protein, MPC
- PF3D7_1132700: 50s ribosomal protein l2, putative
- PF3D7_1437200: ribonucleoside-diphosphate reductase large subunit, putative
- PF3D7_0611100: succinate dehydrogenase subunit 3, putative
- PF3D7_1010300: succinate dehydrogenase subunit 4, putative
- PF3D7_1108500: succinate--CoA ligase [ADP-forming] subunit alpha, putative
- PF3D7_0518200: SWIB/MDM2 domain-containing protein
- PF3D7_1012300
- PF3D7_1426900: cytochrome b-c1 complex subunit 6, putative
- PF3D7_1439400: cytochrome b-c1 complex subunit Rieske, putative
- PF3D7_1311900: V-type proton ATPase catalytic subunit A
- PF3D7_0606800: VFT protein
- PF3D7_1035800
